# The Mistic (Mistic) Family (TC 9.A.66)

Transporter Classification Database family. Class 9: Incompletely Characterized Transport Systems; subclass 9.A: Recognized transporters of unknown biochemical mechanism.

Mistic is an unusual 110 residue hydrophilic integral membrane protein that folds autonomously into the membrane, bypassing the cellular translocon machinery. Mistic can be used for high-level production of other membrane proteins in their native conformations, including many eukaryotic proteins that have previously been intractable to bacterial expression. The 3-D structure of Mistic has been solved revealing a 4-helix bundle with an unexpected polar lipid-facing surface (Roosild et al. 2005). The functional core of Mistic consists of 84 moderately conserved residues that are sufficient for membrane targeting and integration (Roosild et al. 2006). Cytoplasmic homologues that polymerize and form fibrils are present in Bacillus leicheniformis (Dvir et al. 2009).

Isolated Mistic associate tightly with the bacterial membrane when expressed recombinantly in E. coli, and the monomeric detergent-solubilized protein binds tightly to micelles. Mistic targets proteins to the membrane, and when fused at its C-terminus to other proteins, it targets them to the membrane, facilitating insertion. The gene encoding it, mstX, overlaps by 4 nucleotides the yugO gene.

Mistic may facilitate insertion of YugO (TC# 1.A.1.13.4). MstX and YugO are regulators of biofilm formation in B. subtilis (Lundberg et al. 2013). Expression of mstX and the downstream putative K+ efflux channel gene, yugO, is necessary for biofilm development in B. subtilis, and overexpression of mstX induces biofilm assembly. Transcription of the mstX-yugO operon is under negative regulation by SinR, a transcription factor that governs the switch between planktonic and sessile states. Furthermore, MstX regulates the activity of Spo0A through a positive autoregulatory loop involving KinC, a histidine kinase that is activated by potassium leakage. The addition of potassium abrogated MstX-mediated biofilm formation (Lundberg et al. 2013).

The interaction of Mistic with the bacterial membrane promotes the overexpression of other membrane proteins. The third helical fragment of Mistic interacts only with micelles but does not partition into lipid bilayers, but the other three helices interact with membranes in vivo and in vitro. Nevertheless, all of these short sequences can replace full-length Mistic as N-terminal fusions to achieve overexpression of a human G-protein-coupled receptor in E. coli (Marino et al. 2015). A bioinformatic analysis of the Mistic family expanded the number of homologs from 4 to 20, including proteins outside the genus Bacillus. A highly conserved Shine-Dalgarno sequence in the operon mstX-yugO is important for downstream translation of the potassium ion channel YugO (Marino et al. 2015).